4 reactions in ModelSEED biochemistry, ordered through shared intermediates.

1. rxn04981 | abscisate,NADPH:oxygen oxidoreductase (8'-hydroxylating) | NADPH + O2 + H+ + (-)-ABA => H2O + NADP + 8'-Hydroxyabscisate | EC 1.14.13.93
2. rxn07407 | R07576 | 8'-Hydroxyabscisate => Phaseic acid
3. rxn24654 | phaseic acid dehydrogenase | Acceptor + (-)-dihydroxyphaseic acid <=> Phaseic acid + Donor-H2 | EC 1.1.1.-
4. rxn41567 | unnamed reaction | O2 + (-)-ABA + Reduced flavin <=> H2O + H+ + 8'-Hydroxyabscisate + Flavin | EC 1.14.14.eo

Name of this MetaCyc pathway: abscisic acid degradation to phaseic acid
Classes: Abscisic Acid Degradation; Sesquiterpenoid Degradation; Plant Hormone Degradation; Hormone Degradation; Terpenoid Degradation; Secondary Metabolite Degradation; Degradation/Utilization/Assimilation